Curated chemical-gene interactions, Comparative Toxicogenomics Database
Organism: Homo sapiens

Effects on cell and tissue processes:
- [sodium arsenite affects cytidine metabolic process] which results in increased abundance of the compound, in Hep G2 Cells (PMID 38734222)
- [Ribavirin affects pyrimidine nucleotide metabolic process] which results in decreased abundance of the compound, in Lung, Cell Line, Tumor (PMID 36529159)
- [shuanghuang shengbai affects pyrimidine nucleotide metabolic process] which affects the abundance of the compound, in Lung, Cell Line, Tumor (PMID 36933457)
- [Zoledronic Acid affects regulation of cellular metabolic process] which results in decreased abundance of the compound, in Kidney Tubules, Proximal, Epithelial Cells, Cell Line (PMID 28871336)
- [shuanghuang shengbai affects ribonucleoside metabolic process] which affects the abundance of the compound, in Lung, Cell Line, Tumor (PMID 36933457)

Compound: Cytidine Monophosphate (MeSH D003568)
